Organism: Homo sapiens
Source: TRRUST v2
Content: regulatory links found by sentence-based text mining and checked by hand

Repressed targets (1):
- MMP1 (matrix metallopeptidase 1): PMID 17283078

Targets, direction not stated (4):
- APOM (apolipoprotein M): PMID 17977826
- CRH (corticotropin releasing hormone): PMID 11315917
- CXCL8 (C-X-C motif chemokine ligand 8): PMID 19732956
- SLC6A3 (solute carrier family 6 member 3): PMID 19494806

Transcription factor: NR4A2 (nuclear receptor subfamily 4 group A member 2)
